A drug

Properties:
- Formula: C15H10Cl2N4O6
- Exact mass: 411.9977
- Mol weight: 413.17

Efficacy:
- Antiparkinsonian, COMT inhibitor

Diseases:
- Parkinson's disease

Targets:
- COMT

Pathways of the targets:
- Dopaminergic synapse (hsa04728)

Interactions:
- Enzyme inhibition: COMT

Class:
- Neuropsychiatric agent
- DG01967  Antiparkinson agent
- DG02909  COMT inhibitor

The drug described above: Opicapone (JAN/USAN/INN)
KEGG drug D10825
Also called: Ongentys (TN)

Classification:
- Anatomical Therapeutic Chemical (ATC) classification > N NERVOUS SYSTEM > N04 ANTI-PARKINSON DRUGS > N04B DOPAMINERGIC AGENTS > N04BX Other dopaminergic agents > N04BX04 Opicapone
- USP drug classification > Antiparkinson Agents > Antiparkinson Agents, Other > Opicapone
- Therapeutic category of drugs in Japan > 1  Agents affecting nervous system and sensory organs > 11  Agents affecting central nervous system > 116  Antiparkinsonian agents > 1169  Others
- Drug groups > Neuropsychiatric agent > DG01967  Antiparkinson agent > DG02909  COMT inhibitor
- Drug classes > Neuropsychiatric agent > DG01967  Antiparkinson agent
- Target-based classification of drugs > Enzymes > Transferases (EC2) > Methyltransferases > COMT
- New drug approvals in the USA [br08319.html] > New molecular entities and new therapeutic biological products
- New drug approvals in Europe [br08329.html] > European public assessment reports (EPAR) authorised medicine
- New drug approvals in Japan [br08318.html] > Drugs with new active ingredients
- New drug approvals in the USA, Europe and Japan [br08328.html] > Approval dates by FDA, EMA and PMDA
- Drug metabolizing enzymes and transporters [br08309.html] > Drug metabolizing enzymes

Comment:
- Nitrocactechols
- Treatment of Parkinson's disease
- Therapeutic category: 1169
- ATC code: N04BX04
- Product: D10825<JP/US>

Cross-references:
- CAS: 923287-50-7
- PubChem: 319902625
- PDB-CCD: DNI[PDBj]
